Reaction: acetyl-CoA (MNXM1104266) + tobramycin (MNXM95926) = N2'-Acetyltobramycin (MNXM168619) + CoA (MNXM727276)
Not balanced or not checked.

The same reaction in each source database:
- SABIO-RK: Acetyl-CoA + Tobramycin = Coenzyme A + N2'-Acetyltobramycin

Names: gentamicin 3-N-acetyltransferase
EC numbers: 2.3.1.60 (gentamicin 3-N-acetyltransferase)
Source identifiers: SABIO-RK 11471
MetaNetX MNXR130527
